Digitonin
Mus musculus, Comparative Toxicogenomics Database, MeSH D004072

Digitonin results in increased expression of protein:
- Ccnb1, Ccnd1, Cyp2b10, Cyp3a11, Nek2, Slco1a4 (PMID 36030841)

Digitonin results in decreased expression of protein:
- Cdkn1a, Cdkn1b, Rbl2 (PMID 36030841)

Digitonin results in increased activity of protein:
- Hexb (PMID 36860548)

Interactions in context:
- 1,2-dioleoyl-sn-glycero-3-phosphoglycerol inhibits the reaction [Digitonin results in increased activity of HEXB protein] (PMID 36860548)

Effects on cell and tissue processes:
- Digitonin results in increased cell death, in Bone Marrow, Macrophages, Cells, Cultured (PMID 36860548)
